iECW_1372: Alternate Carbon metabolism
Organism: Escherichia coli W
1 reaction and 2 genes.

1. 2,4-dihydroxyhept-2-ene-1,7-dioic acid aldolase, EC 4.1.2.52
   2,4-Dihydroxyhept-2-enedioate => Pyruvate + Succinic semialdehyde  (cytosol)
   Genes: yegV and ECW_m0444